RHEA:17157: creatine kinase

Enzyme classification: EC 2.7.3.2, creatine kinase
Equation: creatine + ATP = N-phosphocreatine + ADP + H(+)
Left side:
- creatine [creatine zwitterion]: CHEBI:57947; formula C4H9N3O2, charge 0; SMILES CN(CC(=O)[O-])C(N)=[NH2+]
- ATP [ATP(4−)]: CHEBI:30616; formula C10H12N5O13P3, charge -4; SMILES Nc1ncnc2c1ncn2[C@@H]1O[C@H](COP(=O)([O-])OP(=O)([O-])OP(=O)([O-])[O-])[C@@H](O)[C@H]1O
Right side:
- N-phosphocreatine [N-phosphocreatinate(2−)]: CHEBI:58092; formula C4H8N3O5P, charge -2; SMILES CN(CC(=O)[O-])C(=[NH2+])NP(=O)([O-])[O-]
- ADP [ADP(3−)]: CHEBI:456216; formula C10H12N5O10P2, charge -3; SMILES Nc1ncnc2c1ncn2[C@@H]1O[C@H](COP(=O)([O-])OP(=O)([O-])[O-])[C@@H](O)[C@H]1O
- H(+) [hydron]: CHEBI:15378; formula H, charge 1; SMILES [H+]
Reaction SMILES (left to right): CN(CC(=O)[O-])C(N)=[NH2+].NC1=NC=NC2=C1N=CN2[C@@H]1O[C@H](COP(=O)([O-])OP(=O)([O-])OP(=O)([O-])[O-])[C@@H](O)[C@H]1O>>CN(CC(=O)[O-])C(=[NH2+])NP(=O)([O-])[O-].NC1=NC=NC2=C1N=CN2[C@@H]1O[C@H](COP(=O)([O-])OP(=O)([O-])[O-])[C@@H](O)[C@H]1O.[H+]
Status: approved, chemically balanced.
Gene Ontology function: GO:0004111 creatine kinase activity
Cross-references: Reactome R-HSA-200318.4; Reactome R-HSA-200326.4; MetaCyc CREATINE-KINASE-RXN; KEGG R01881

Enzymes curated in Swiss-Prot (34 proteins, 14 organisms):
- Gallus gallus (Chicken): CKM, Creatine kinase M-type (P00565; physiological direction left-to-right; experimental; PMID:8525081); CKB, Creatine kinase B-type (P05122; physiological direction left-to-right; experimental; PMID:20026305, PMID:8525081); CKMT2, Creatine kinase S-type, mitochondrial (P11009; by sequence model); CKMT1, Creatine kinase U-type, mitochondrial (P70079; by sequence model)
- Homo sapiens (Human): CKM, Creatine kinase M-type (P06732; by similarity); CKB, Creatine kinase B-type (P12277; physiological direction left-to-right; experimental; PMID:8186255); CKMT1A, Creatine kinase U-type, mitochondrial (P12532; by sequence model); CKMT2, Creatine kinase S-type, mitochondrial (P17540; by sequence model)
- Mus musculus (Mouse): Ckm, Creatine kinase M-type (P07310; by similarity); Ckmt1, Creatine kinase U-type, mitochondrial (P30275; by sequence model); Ckb, Creatine kinase B-type (Q04447; physiological direction left-to-right; experimental; PMID:33597756); Ckmt2, Creatine kinase S-type, mitochondrial (Q6P8J7; by sequence model)
- Oryctolagus cuniculus (Rabbit): CKMT2, Creatine kinase S-type, mitochondrial (O77814; by sequence model); CKM, Creatine kinase M-type (P00563; experimental; PMID:5499971); CKB, Creatine kinase B-type (P00567; physiological direction left-to-right; by similarity)
- Bos taurus (Bovine): CKMT2, Creatine kinase S-type, mitochondrial (Q3ZBP1; by sequence model); CKB, Creatine kinase B-type (Q5EA61; physiological direction left-to-right; by similarity); CKMT1, Creatine kinase U-type, mitochondrial (Q9TTK8; by sequence model); CKM, Creatine kinase M-type (Q9XSC6; by similarity)
- Canis lupus familiaris (Dog) (Canis familiaris): CKM, Creatine kinase M-type (P05123; by similarity); CKB, Creatine kinase B-type (P05124; physiological direction left-to-right; by similarity)
- Oncorhynchus mykiss (Rainbow trout) (Salmo gairdneri): tck1, Creatine kinase, testis isozyme (P24722; by sequence model)
- Pongo abelii (Sumatran orangutan) (Pongo pygmaeus abelii): CKMT2, Creatine kinase S-type, mitochondrial (Q5R7B5; by sequence model)
- Rattus norvegicus (Rat): Ckm, Creatine kinase M-type (P00564; by similarity); Ckb, Creatine kinase B-type (P07335; physiological direction left-to-right; by similarity); Ckmt2, Creatine kinase S-type, mitochondrial (P09605; by sequence model); Ckmt1, Creatine kinase U-type, mitochondrial (P25809; by sequence model)
- Squalus acanthias (Spiny dogfish): Creatine kinase B-type (P26460; by similarity)
- Strongylocentrotus purpuratus (Purple sea urchin): Creatine kinase, flagellar (P18294; by sequence model)
- Sus scrofa (Pig): CKMT1, Creatine kinase U-type, mitochondrial (Q29577; by sequence model); CKB, Creatine kinase B-type (Q29594; physiological direction left-to-right; by similarity); CKM, Creatine kinase M-type (Q5XLD3; by similarity)
- Tetronarce californica (Pacific electric ray) (Torpedo californica): Creatine kinase M-type (P04414; by sequence model)
- Torpedo marmorata (Marbled electric ray): Creatine kinase M-type (P00566; by sequence model)

Literature: PMID:5499971
